Automatic matches of the figure's words to Homo sapiens gene names (unchecked): GREM1, SMAD2, SMAD3, SMAD4, SMAD1, SMAD5

Caption: The TGF-β superfamily signaling pathway and the potential therapeutic targets in pancreatic cancer. (A) The TGF-β superfamily members. (B) TGF-β receptors and the phosphorylation/activation of the intracellular mediators of SMAD2/3 and SMAD1/5/8. (C) Downstream of the phosphorylated SMAD2/3 and SMAD1/5/8. Therapeutics (indicated in green boxes) targeting specific steps in the TGF-β superfamily signaling pathway are currently under investigation. Created using BioRender.com
Paper: The TGF-β superfamily as potential therapeutic targets in pancreatic cancer. Rachel R. Tindall, et al. Front Oncol. 2024;14(NA). PMC10944957, F1
Pathway figure: TGFB superfamily signaling pathway and the potential therapeutic targets in pancreatic cancer
